Drug: Azimilide dihydrochloride (USAN)
KEGG drug D03037

Properties:
- Formula: C23H28ClN5O3. 2HCl
- Exact mass: 529.1414
- Mol weight: 530.87

Efficacy:
- Antiarrhythmic, Potassium channel blocker

Targets:
- KCNH2
- KCNQ1

Class:
- Cardiovascular agent
- DG01653  Antiarrhythmics
- DG01648  Class III antiarrhythmic agent

Classification:
- Drug groups > Cardiovascular agent > DG01653  Antiarrhythmics > DG01648  Class III antiarrhythmic agent
- Target-based classification of drugs > Ion channels > Voltage-gated ion channels > Potassium channels > KCNH2
- Target-based classification of drugs > Ion channels > Voltage-gated ion channels > Potassium channels > KCNQ1

Cross-references:
- CAS: 149888-94-8
- PubChem: 17397192
- LigandBox: D03037
- J-GLOBAL: J567.110H
